Reaction catalysed:
- 5-amino-2-hydroxybenzoate + O2 = (2Z,4E)-4-amino-6-oxohepta-2,4-dienedioate + H(+)
Rhea reactions: 5-amino-2-hydroxybenzoate + O2 = (2Z,4E)-4-amino-6-oxohepta-2,4-dienedioate + H(+) (RHEA:56840)
Cofactors recorded on its proteins: Fe(2+) (1)

Swiss-Prot proteins (1 in 1 organisms):
- Comamonas sp: mabB (A0A1V0ELS9)

This is EC 1.13.11.86, 5-aminosalicylate 1,2-dioxygenase.
Class: Oxidoreductases (EC 1.-.-.-) > Acting on single donors with incorporation of molecular oxygen (oxygenases). The oxygen incorporated need not be derived from O2 (EC 1.13.-.-) > With incorporation of two atoms of oxygen (EC 1.13.11.-)
Comments:
- Requires Fe(II).
- The enzyme, characterized from different bacteria, is a nonheme iron dioxygenase in the bicupin family.
